Organism: Homo sapiens

Regulation collected from pathway and interaction resources:
- FOXP3 (Forkhead box protein P3) regulates transcription of [this gene product] [HTRIdb; PMID 20554955]
- hsa-miR-122a;hsa-miR-122 targets the mRNA of [this gene product] [miRTarBase; PMID 19296470]

Intercellular roles and location: intracellular

Target: AP3M2
Identifier: P53677
Protein name: AP-3 complex subunit mu-2